1p36 deletion syndrome
KEGG disease H01792
Category: Chromosomal abnormality

1p36 deletion syndrome is a recently delineated disorder, considered to be the most common subtelomeric microdeletion syndrome. 1p36 deletion syndrome is characterized by typical craniofacial features consisting of straight eyebrows, deep-set eyes, midface hypoplasia, wide and depressed nasal bridge, long philtrum, and pointed chin. Developmental delay/intellectual disability of variable degree and hypotonia are present in almost all patients. Seizures occur in around half of affected individuals. Other findings include structural brain abnormalities, congenital heart defects, eye/vision problems, hearing loss, skeletal anomalies, abnormalities of the external genitalia, and renal abnormalities. There is significant phenotypic variation among affected individuals. This variation is due, at least in part, to the genetic heterogeneity seen in 1p36 deletions which include terminal and interstitial deletions of varying lengths.

Classification
- Human diseases in ICD-11 classification > 20 Developmental anomalies > Chromosomal anomalies, excluding gene mutations > LD44  Deletions of the autosomes

Cross-references
- ICD-11: LD44.11
- MeSH: C535362
- OMIM: 607872

References
- Jordan VK et al. 1p36 deletion syndrome: an update. Appl Clin Genet 8:189-200 (2015) doi:10.2147/TACG.S65698
- Battaglia A. 1p36 Deletion Syndrome GeneReviews (1993)
- Battaglia A et al. Further delineation of deletion 1p36 syndrome in 60 patients: a recognizable phenotype and common cause of developmental delay and mental retardation. Pediatrics 121:404-10 (2008) doi:10.1542/peds.2007-0929
